# Epidermis, corolla

Organism: Nicotiana attenuata
Source: GreenCells
Tissue: corolla

Published markers (14):
- LOC109209992 (non-specific lipid-transfer protein 2-like):  -
- LOC109215768 (O-acyltransferase WSD1-like):  -
- LOC109216880 (non-specific lipid-transfer protein 2-like):  -
- LOC109220846 (3-ketoacyl-CoA synthase 20-like):  -
- LOC109221692 (fatty acyl-CoA reductase 3-like):  -
- LOC109225544 (GDSL esterase/lipase At2g04570-like):  -
- LOC109227291 (3-ketoacyl-CoA synthase 11-like):  -
- LOC109229293 (non-specific lipid-transfer protein 1-like):  -
- LOC109229308 (glycerol-3-phosphate 2-O-acyltransferase 6):  -
- LOC109229353 (long chain acyl-CoA synthetase 4):  -
- LOC109233405 (non-specific lipid-transfer protein 2-like):  -
- LOC109241102 (3-ketoacyl-CoA synthase 20-like):  -
- LOC109241935 (3-ketoacyl-CoA synthase 10):  -
- LOC109244767 (3-ketoacyl-CoA synthase 6-like):  -
